E3 ubiquitin ligase: Huwe1 (HECT, UBA and WWE domain containing E3 ubiquitin protein ligase 1)
Species: Rattus norvegicus
Database: UbiBrowser, known E3 ligase substrates
Description: E3 family: HECT

Substrates (1):
- Tp53 (tumor protein p53): PMID 22199232
